MNXR113970: tRNA (N6-L-threonylcarbamoyladenosine37):sulfur-donor,S-adenosyl-L-methionine C2-methylthiotransferase

Reaction: S-adenosyl-L-homocysteine + 5'-deoxyadenosine + 2-Methylthio-N6-L-threonylcarbamoyladenine in tRNA + L-methionine = 2 S-adenosyl-L-methionine + N6-L-Threonylcarbamoyladenine in tRNA + Sulfur donor
Not balanced or not checked.
Compounds:
- S-adenosyl-L-homocysteine (MNXM1102167; chebi:57856), C14H20N6O5S, charge 0, SMILES NC1=NC=NC2=C1N=CN2[C@@H]1O[C@H](CSCC[C@H]([NH3+])C(=O)[O-])[C@@H](O)[C@H]1O
- 5'-deoxyadenosine (MNXM1103313; chebi:17319), C10H13N5O3, charge 0, SMILES C[C@H]1O[C@@H](N2C=NC3=C2N=CN=C3N)[C@H](O)[C@@H]1O
- 2-Methylthio-N6-L-threonylcarbamoyladenine in tRNA (MNXM147735; keggC:C20752), C26H39N6O23P3S*2, charge 0, SMILES [*][C@@H]1O[C@H](COP(=O)(O)O[C@H]2[C@@H](O)[C@H](N3C=NC4=C(NC(=O)N[C@H](C(=O)O)[C@@H](C)O)N=C(SC)N=C43)O[C@@H]2COP(=O)(O)O[C@H]2[C@@H](O)[C@H]([*])O[C@@H]2COP(=O)(O)O)[C@@H](O)[C@H]1O
- L-methionine (MNXM738804; chebi:57844), C5H11NO2S, charge 0, SMILES CSCC[C@H]([NH3+])C(=O)[O-]
- S-adenosyl-L-methionine (MNXM1363767; chebi:59789), C15H23N6O5S, charge 1, SMILES C[S+](CC[C@H]([NH3+])C(=O)[O-])C[C@H]1O[C@@H](N2C=NC3=C2N=CN=C3N)[C@H](O)[C@@H]1O
- N6-L-Threonylcarbamoyladenine in tRNA (MNXM147520; keggC:C20751), C25H37N6O23P3*2, charge 0, SMILES [*][C@@H]1O[C@H](COP(=O)(O)O[C@H]2[C@@H](O)[C@H](N3C=NC4=C(NC(=O)N[C@H](C(=O)O)[C@@H](C)O)N=CN=C43)O[C@@H]2COP(=O)(O)O[C@H]2[C@@H](O)[C@H]([*])O[C@@H]2COP(=O)(O)O)[C@@H](O)[C@H]1O
- Sulfur donor (MNXM4111; chebi:80867)
EC numbers: 2.8.4.5 (tRNA (N(6)-L-threonylcarbamoyladenosine(37)-C(2))-methylthiotransferase)

The same reaction in each source database:
- KEGG R10649 (tRNA (N6-L-threonylcarbamoyladenosine37):sulfur-donor,S-adenosyl-L-methionine C2-methylthiotransferase): N6-L-Threonylcarbamoyladenine in tRNA + Sulfur donor + 2 S-Adenosyl-L-methionine <=> 2-Methylthio-N6-L-threonylcarbamoyladenine in tRNA + S-Adenosyl-L-homocysteine + L-Methionine + 5'-Deoxyadenosine
